beta-Amyrin + Oxygen <=> Soyasapogenol B
KEGG reaction R06501

Equation:
beta-Amyrin + Oxygen <=> Soyasapogenol B

Compounds:
- Oxygen (C00007, O2)
- beta-Amyrin (C08616, C30H50O)
- Soyasapogenol B (C08980, C30H50O3)

Substrate-product pairs:
- beta-Amyrin / Soyasapogenol B (RC02022)

Comment:
- enzyme not yet characterized
